Pathway: L-histidine biosynthesis
Organism: Burkholderia mallei (strain ATCC 23344)

Class: Amino-acid biosynthesis

Sub-pathway: L-histidine from 5-phospho-alpha-D-ribose 1-diphosphate
Step 1 of 9: ATP phosphoribosyltransferase, gene hisG (BMA2715), UniProt Q62GD8, EC 2.4.2.17
  1-(5-phospho-beta-D-ribosyl)-ATP + diphosphate = 5-phospho-alpha-D-ribose 1-diphosphate + ATP [RHEA:18473]
  Location: Cytoplasm
  Function: Catalyzes the condensation of ATP and 5-phosphoribose 1-diphosphate to form N'-(5'-phosphoribosyl)-ATP (PR-ATP). Has a crucial role in the pathway because the rate of histidine biosynthesis seems to be controlled primarily by regulation of HisG enzymatic activity.
  Evidence for the pathway: by sequence model
Step 1 of 9: ATP phosphoribosyltransferase regulatory subunit, gene hisZ (BMA1335), UniProt Q62JX4
  Location: Cytoplasm
  Function: Required for the first step of histidine biosynthesis. May allow the feedback regulation of ATP phosphoribosyltransferase activity by histidine.
  Evidence for the pathway: by sequence model
Step 2 of 9: Phosphoribosyl-ATP pyrophosphatase, gene hisE (BMA2706), UniProt Q62GE7, EC 3.6.1.31
  1-(5-phospho-beta-D-ribosyl)-ATP + H2O = 1-(5-phospho-beta-D-ribosyl)-5'-AMP + diphosphate + H(+) [RHEA:22828]
  Location: Cytoplasm
  Evidence for the pathway: by sequence model
Step 3 of 9: Phosphoribosyl-AMP cyclohydrolase, gene hisI (BMA2707), UniProt Q62GE6, EC 3.5.4.19
  1-(5-phospho-beta-D-ribosyl)-5'-AMP + H2O = 1-(5-phospho-beta-D-ribosyl)-5-[(5-phospho-beta-D-ribosylamino)methylideneamino]imidazole-4-carboxamide [RHEA:20049]
  Cofactors: Mg(2+), Zn(2+)
  Location: Cytoplasm
  Function: Catalyzes the hydrolysis of the adenine ring of phosphoribosyl-AMP.
  Evidence for the pathway: by sequence model
Step 4 of 9: 1-(5-phosphoribosyl)-5-[(5-phosphoribosylamino)methylideneamino] imidazole-4-carboxamide isomerase, gene hisA (BMA2709), UniProt Q62GE4, EC 5.3.1.16
  1-(5-phospho-beta-D-ribosyl)-5-[(5-phospho-beta-D-ribosylamino)methylideneamino]imidazole-4-carboxamide = 5-[(5-phospho-1-deoxy-D-ribulos-1-ylimino)methylamino]-1-(5-phospho-beta-D-ribosyl)imidazole-4-carboxamide [RHEA:15469]
  Location: Cytoplasm
  Evidence for the pathway: by sequence model
Step 5 of 9: Imidazole glycerol phosphate synthase subunit HisF, gene hisF (BMA2708), UniProt Q62GE5, EC 4.3.2.10
  5-[(5-phospho-1-deoxy-D-ribulos-1-ylimino)methylamino]-1-(5-phospho-beta-D-ribosyl)imidazole-4-carboxamide + L-glutamine = D-erythro-1-(imidazol-4-yl)glycerol 3-phosphate + 5-amino-1-(5-phospho-beta-D-ribosyl)imidazole-4-carboxamide + L-glutamate + H(+) [RHEA:24793]
  Location: Cytoplasm
  Evidence for the pathway: by sequence model
Step 5 of 9: Imidazole glycerol phosphate synthase subunit HisH, gene hisH (BMA2710), UniProt Q62GE3, EC 4.3.2.10, 3.5.1.2
  5-[(5-phospho-1-deoxy-D-ribulos-1-ylimino)methylamino]-1-(5-phospho-beta-D-ribosyl)imidazole-4-carboxamide + L-glutamine = D-erythro-1-(imidazol-4-yl)glycerol 3-phosphate + 5-amino-1-(5-phospho-beta-D-ribosyl)imidazole-4-carboxamide + L-glutamate + H(+) [RHEA:24793]
  L-glutamine + H2O = L-glutamate + NH4(+) [RHEA:15889]
  Location: Cytoplasm
  Evidence for the pathway: by sequence model
Step 6 of 9: Imidazoleglycerol-phosphate dehydratase, gene hisB (BMA2712), UniProt Q62GE1, EC 4.2.1.19
  D-erythro-1-(imidazol-4-yl)glycerol 3-phosphate = 3-(imidazol-4-yl)-2-oxopropyl phosphate + H2O [RHEA:11040]
  Location: Cytoplasm
  Evidence for the pathway: by sequence model
Step 7 of 9: Histidinol-phosphate aminotransferase 1, gene hisC1 (BMA2713), UniProt Q62GE0, EC 2.6.1.9
  L-histidinol phosphate + 2-oxoglutarate = 3-(imidazol-4-yl)-2-oxopropyl phosphate + L-glutamate [RHEA:23744]
  Cofactors: pyridoxal 5'-phosphate
  Evidence for the pathway: by sequence model
Step 7 of 9: Histidinol-phosphate aminotransferase 2, gene hisC2 (BMA3123), UniProt Q62FC0, EC 2.6.1.9
  L-histidinol phosphate + 2-oxoglutarate = 3-(imidazol-4-yl)-2-oxopropyl phosphate + L-glutamate [RHEA:23744]
  Cofactors: pyridoxal 5'-phosphate
  Evidence for the pathway: by sequence model
Step 9 of 9: Histidinol dehydrogenase, gene hisD (BMA2714), UniProt Q62GD9, EC 1.1.1.23
  L-histidinol + 2 NAD(+) + H2O = L-histidine + 2 NADH + 3 H(+) [RHEA:20641]
  Cofactors: Zn(2+)
  Evidence for the pathway: by sequence model
